LIME1: pathway-derived functional interactions
Reactome functional interaction network. Organism: Homo sapiens.

- LIME1 is acted on by [expression control] BCL3, EP300, ESRRA, HNF4A, HNF4G, MAFF, MAFK, TCF12, ZZZ3.